N(6),N(6),N(6)-trimethyl-L-lysyl(27)-[histone H3] (cpd42891) in ModelSEED biochemistry

Formed in:
- 3 S-Adenosyl-L-methionine + L-lysyl(27)-[histone H3] <=> 3 S-Adenosyl-homocysteine + 3 H+ + N(6),N(6),N(6)-trimethyl-L-lysyl(27)-[histone H3] (rxn54842)
- S-Adenosyl-L-methionine + N(6),N(6)-dimethyl-L-lysyl(27)-[histone H3] <=> S-Adenosyl-homocysteine + H+ + N(6),N(6),N(6)-trimethyl-L-lysyl(27)-[histone H3] (rxn54845)
Consumed in:
- 2 O2 + 2 2-Oxoglutarate + N(6),N(6),N(6)-trimethyl-L-lysyl(27)-[histone H3] <=> 2 CO2 + 2 Succinate + 2 Formaldehyde + N(6)-methyl-L-lysyl(27)-[histone H3] (rxn54825)
- O2 + 2-Oxoglutarate + N(6),N(6),N(6)-trimethyl-L-lysyl(27)-[histone H3] <=> CO2 + Succinate + Formaldehyde + N(6),N(6)-dimethyl-L-lysyl(27)-[histone H3] (rxn54826)